Protective Mechanisms of Nootropic Herb Shankhpushpi (Convolvulus pluricaulis) against Dementia: Network Pharmacology and Computational Approach
Protective Mechanisms of Nootropic Herb Shankhpushpi (Convolvulus pluricaulis) against Dementia: Network Pharmacology and Computational Approach. Md. Abdul Hannan, et al. Evid Based Complement Alternat Med. 2022;2022:1015310. PMC9550454, F7

KEGG pathway of Alzheimer's disease. Targets of CP compounds are marked with asterisk (∗). Of these, β-secretase and GSK-3β are the potential druggable targets for AD therapy.

Possible Homo sapiens genes, matched automatically to the figure's text: SNCA, FADD, APP, CA1, BAD, C2, ATG13, NRBF2, PENK, PBK
Possible Mus musculus genes, matched automatically to the figure's text: Snca, Fadd, App, fa, ap, tor, Bad, C2, Atg13, Nrbf2, Penk, Pbk
